Organism: Homo sapiens

Complexes listed under this subunit:
- [this subunit] x3 [PDB; PDB:4wbe, PDB:4wbp]
- D6RDG8 x2, [this subunit] x2 [PDB; PDB:9hfu]

Subunit: CAPRIN1